Thap12 (MGI:MGI:1920231)
GO-CAM causal activity model. Organism: Mus musculus.

Annotated activities:
- Thap12 has no recorded biological process [no data found: GO_REF:0000015]
Other statements:
- Thap12 (located in nucleus) [direct assay: PMID 12384512]